Organism: Bos taurus
Source: CORUM 5.0

Subunits:
- LRP1
- PDGFRB

Complex: LRP1-PDGFRB complex